Organism: Bos taurus
Type: enzyme
EC: 2.3.1.5, 2.3.1.-, 2.3.1.118
General function: Secondary metabolites biosynthesis, transport and catabolism
Specific function: Participates in the detoxification of a plethora of hydrazine and arylamine drugs.

Reactions:
Paraxanthine + Acetyl-CoA => 5-Acetylamino-6-formylamino-3-methyluracil + Coenzyme A

Associated metabolites:
Acetyl-CoA; Aniline

Protein: Arylamine N-acetyltransferase 1 (gene NAT1, UniProt Q1JPA6, BMDBP00360)